Reactions and enzymes of one metabolic pathway
1. UDP-N-acetyl-alpha-D-glucosamine + ditrans,octacis-undecaprenyl phosphate = UMP + N-acetyl-alpha-D-glucosaminyl-diphospho-ditrans,octacis-undecaprenol
   enzyme: UDP-N-acetylglucosamine-undecaprenyl-phosphate N-acetylglucosaminephosphotransferase (EC 2.7.8.33) [Escherichia coli K-12 wecA; Bacillus subtilis subsp. subtilis str. 168 tagO]
   note: natural substrates
   ids: KEGG R08856; MetaCyc GLCNACPTRANS-RXN; BRENDA BR49478
2. GDP-alpha-D-mannose + alpha-D-GalNAc-PP-Und = GDP + alpha-D-Man-(1rarr3)-alpha-D-GalNAc-PP-Und + H+
   enzyme:  (EC 2.4.1)
   note: natural substrates
   ids: MetaCyc RXN-22166
3. GDP-alpha-D-mannose + alpha-D-Man-(1rarr3)-alpha-D-GalNAc-PP-Und = GDP + alpha-D-Man-(1rarr2)-alpha-D-Man-(1rarr3)-alpha-D-GalNAc-PP-Und + H+
   enzyme:  (EC 2.4.1)
   note: natural substrates
   ids: MetaCyc RXN-22167
4. UDP-alpha-D-galactose + alpha-D-Man-(1rarr2)-alpha-D-Man-(1rarr3)-alpha-D-GalNAc-PP-Und = alpha-D-Gal-(1rarr6)-alpha-D-Man-(1rarr2)-alpha-D-Man-(1rarr3)-alpha-D-GalNAc-PP-Und + UDP + H+
   enzyme:  (EC 2.4.1)
   note: natural substrates
   ids: MetaCyc RXN-22168
5. UDP-alpha-D-glucuronate + alpha-D-Gal-(1rarr6)-alpha-D-Man-(1rarr2)-alpha-D-Man-(1rarr3)-alpha-D-GalNAc-PP-Und = UDP + beta-D-GlcA-(1rarr4)-alpha-D-Gal-(1rarr6)-alpha-D-Man-(1rarr2)-alpha-D-Man-(1rarr3)-alpha-D-GalNAc-PP-Und + H+
   enzyme:  (EC 2.4.1)
   note: natural substrates
   ids: MetaCyc RXN-22169
6. NDP-D-ribose + beta-D-GlcA-(1rarr4)-alpha-D-Gal-(1rarr6)-alpha-D-Man-(1rarr2)-alpha-D-Man-(1rarr3)-alpha-D-GalNAc-PP-Und = nucleoside diphosphate + beta-D-Ribf-(1rarr4)-beta-D-GlcA-(1rarr4)-alpha-D-Gal-(1rarr6)-alpha-D-Man-(1rarr2)-alpha-D-Man-(1rarr3)-alpha-D-GalNAc-PP-Und + H+
   enzyme:  (EC 2.4.1)
   note: While |FRAME: D-Ribofuranose| (D-Ribf) is present in the O antigens of several bacterial strains (such as the |FRAME: TAX-562| serogroups O5, O20, O54, O105, O114, O153, O178, O183 and O185), ribofuranose transfer reactions are not well characterized. The donor in these reactions is assumed to be a nucleotide diphosphate form, as is standard in this type of reactions, though this has not been verified.  As of 2020 the existence of a nucleotide-activated ribofuranose has not been demonstrated in any bacterial strain, and genes responsible for its nucleotide precursor synthesis are not found in any O antigen gene cluster |CITS: [31778182]|. Studies of the biosynthesis of the D-ribofuranose donor in Salmonella suggested that it is not produced by a hexose to pentose conversion |CITS: [4926677]|. A ribofuranosyltransferase, named |FRAME: G-81106 WbaM|, was reported from |FRAME: TAX-621| |CITS: [15774901]|.; natural substrates, nucleotide
   ids: MetaCyc RXN-22173
7. N-acetyl-alpha-D-glucosaminyl-diphospho-ditrans,octacis-undecaprenol = N-acetyl-alpha-D-galactosaminyl-diphospho-ditrans,octacis-undecaprenol
   enzyme: N-acetyl-alpha-D-glucosaminyl-diphospho-ditrans,octacis-undecaprenol 4-epimerase (EC 5.1.3.26)
   note: natural substrates
   ids: MetaCyc RXN-14572; BRENDA BR50723
8. beta-D-Ribf-(1rarr4)-beta-D-GlcA-(1rarr4)-alpha-D-Gal-(1rarr6)-alpha-D-Man-(1rarr2)-alpha-D-Man-(1rarr3)-alpha-D-GalNAc-PP-Und + H+ = beta-D-Ribf-(1rarr4)-beta-D-GlcA-(1rarr4)-alpha-D-Gal-(1rarr6)-alpha-D-Man-(1rarr2)-alpha-D-Man-(1rarr3)-alpha-D-GalNAc-PP-Und + H+
   enzyme: no enzyme assigned
   note: natural substrates
   ids: MetaCyc RXN-22179
9. beta-D-Ribf-(1rarr4)-beta-D-GlcA-(1rarr4)-alpha-D-Gal-(1rarr6)-alpha-D-Man-(1rarr2)-alpha-D-Man-(1rarr3)-alpha-D-GalNAc-PP-Und = Escherichia coli serotype O:183 O antigen + di-trans,octa-cis-undecaprenyl diphosphate + H+
   enzyme:  (EC 2.4.99)
   note: natural substrates, protein
   ids: MetaCyc RXN-22180
Gene names in square brackets are Swiss-Prot proteins with that EC number.

Pathway: Escherichia coli serotype O:183/Shigella boydii serotype O:10 O antigen biosynthesis (MetaCyc pathway; reactions matched in BKMS-react)